Subunit: AUH
Organism: Homo sapiens

Complexes listed under this subunit:
- AUH x6 [PDB; PDB:2zqq, PDB:2zqr, PDB:1hzd]